npm1a (ZFIN:ZDB-GENE-021028-1)
GO-CAM causal activity model. Organism: Danio rerio.

Annotated activities:
- npm1a acts causally upstream of or within hemopoiesis [PMID 20197555]
- npm1a acts causally upstream of or within regulation of apoptotic process [PMID 28432080]
Other statements:
- npm1a (located in nucleolus) [PMID 18469340]